Class: G protein-coupled receptor

Ligands:
1. Endogenous: neurokinin A [TAC1|Tac1|Tac1] (agonist, full agonist; pKi 6.2-9.3; human; PMID 11786503, 8985159, 1311270, 9190866)
2. Endogenous: neurokinin B [TAC3|Tac2|Tac3|TAC3] (agonist, full agonist; pKi 6.1-6.4; human; PMID 9190866)
3. Endogenous: neuropeptide γ [TAC1|Tac1|Tac1] (agonist, full agonist; pIC50 7.6-7.7; human; PMID 8702757)
4. Endogenous: neuropeptide K [TAC1|Tac1] (agonist, full agonist; pIC50 6.4-6.5; human; PMID 8702757)
5. Endogenous: substance P [TAC1|Tac1|Tac1] (agonist, full agonist; pKi 8.5-10.3; human; PMID 11786503, 15265501)
6. Approved drug: aprepitant (antagonist, selective; pKi 10.1; human; PMID 9804700, 10737756)
7. Approved drug: fosaprepitant (antagonist; pIC50 8.9; human; PMID 10737756)
8. Approved drug: netupitant (antagonist; pKi 9.0; human; PMID 16332435)
9. Approved drug: rolapitant (antagonist, selective; pKi 9.2; human; PMID 22497992)
10. Approved drug: tradipitant (antagonist; pKi 7.0; human)
11. [125I]BH-[Sar9,Met(O2)11]SP (agonist, full agonist; pKd 9.0; rat; PMID 1705465)
12. [125I]SP (human, mouse, rat) (agonist, full agonist; human)
13. [3H]BH-[Sar9,Met(O2)11]SP (agonist, full agonist; pKd 8.7; rat; PMID 1722129)
14. [3H]SP (human, mouse, rat) (agonist, full agonist; pKd 8.6; human; PMID 2410593)
15. [Pro9]SP (agonist, full agonist, selective; pIC50 8.6; rat; PMID 9243521)
16. [Sar9,Met(O2)11]SP (agonist, full agonist, selective; pIC50 9.7-9.9; human; PMID 8702757)
17. dNK1_070 (agonist; pEC50 9.0; human)
18. eledoisin (agonist, full agonist; pIC50 8.6; human; PMID 8702757)
19. hemokinin 1 [Tac4] (agonist, full agonist; pKi 9.8-11.7; human; PMID 11786503)
20. kassinin (agonist, full agonist; pIC50 6.6-7.1; human; PMID 8702757)
21. phyllomedusin (agonist, full agonist; pIC50 8.3-8.5; human; PMID 8702757)
22. physalaemin (agonist, full agonist; pIC50 9.1-9.2; human; PMID 8702757)
23. septide (agonist, full agonist, selective; pKi 7.0-9.3; human; PMID 11786503, 8985159)
24. substance P-(4-11) (agonist, full agonist; pIC50 7.7-8.0; human; PMID 8702757)
25. substance P-(6-11) (agonist, full agonist; pIC50 6.3-6.5; human; PMID 8702757)
26. substance P-OMe (agonist, full agonist; pIC50 7.4-7.5; human; PMID 8702757)
27. CP 99994 (antagonist, selective; pKi 9.3-9.7; human; PMID 9190866, 12206858)
28. FK 224 (antagonist; pIC50 7.5-8.3; human; PMID 1378096)
29. FK-888 (antagonist; pKi 9.1; human; PMID 8630576)
30. L-703,606 (antagonist; pIC50 8.2-8.4; human; PMID 8702757)
31. L-732,138 (antagonist, selective; pIC50 8.6; human; PMID 7509807)
32. L-732,138 (antagonist; pIC50 6.3; rat; PMID 7509807)
33. L-733,060 (antagonist; pKi 9.1; human; PMID 8982729)
34. L760735 (antagonist; pIC50 9.7; human; PMID 11708932)
35. R-486 (antagonist; pKi 6.5-6.6; human; PMID 12206858)
36. R116031 (antagonist; pKi 9.3; human; PMID 12130734)
37. RP67580 (antagonist, selective; pIC50 7.7; human; PMID 1281470)
38. SCH 206272 (antagonist; pKi 8.3-8.9; human; PMID 12206858)
39. T2328 (antagonist, selective; pKi 10.1; human; PMID 18187929)
40. TAK-637 (antagonist; pIC50 9.4; human; PMID 10508446)
41. ZD6021 (antagonist; pIC50 9.9; human; PMID 11408556)
42. [125I]L703,606 (antagonist; pKd 9.5; human; PMID 8287060)
43. [18F]SPA-RQ (antagonist; human)
44. befetupitant (antagonist, selective; pKi 9.0; human; PMID 16332435)
45. casopitant (antagonist, selective; pKi 9.4; human; PMID 20533894, 24106886)
46. ezlopitant (antagonist, selective; pKi 9.7; human; PMID 12372904)
47. imnopitant (antagonist; pKi 9.2; human; PMID 16332435)
48. lanepitant (antagonist, selective; pKi 9.8-10.0; human; PMID 7473161)
49. lanepitant (antagonist, selective; pIC50 9.8; human; PMID 20533894)
50. nolpitantium (antagonist, selective; pIC50 8.9-9.0; human; PMID 8702757)
51. osanetant (antagonist; pIC50 5.6; human; PMID 9042606)
52. osanetant (antagonist; pKi 6.0-6.6; human; PMID 12206858)
53. saredutant (antagonist; pKi 6.1-6.6; human; PMID 9190866, 12206858)
54. serlopitant (antagonist; pIC50 10.2; human; PMID 19354254)
55. spantide I (antagonist; pIC50 8.3; rabbit; Measuring inhibition of contraction of the rabbit iris sphincter.; PMID 1693780)
56. spantide I (antagonist; pA2 7.0-7.1; guinea pig; PMID 1693780, 1702895)
57. spantide I (antagonist; pEC50 5.6; rat; Inhibition of histamine release from peritoneal mast cells; PMID 1702895)
58. spantide I (antagonist; pIC50 5.7; rat; PMID 6208451)
59. spantide II (antagonist; pEC50 5.5; rat; Inhibition of histamine release from peritoneal mast cells.; PMID 1702895)
60. spantide II (antagonist; pA2 7.0-8.1; guinea pig; PMID 1693780, 1702895)
61. spantide II (antagonist; pIC50 8.2; rabbit; Measuring inhibition of contraction of the rabbit iris sphincter.; PMID 1693780)
62. vestipitant (antagonist, selective; pKi 9.4; human; PMID 18657401, 19388677)
63. vofopitant (antagonist; pKi 10.6; human; PMID 8876035)

Rank order of potency: substance P > neurokinin A > neurokinin B (Human)
Rank order of potency: substance P > neurokinin A > neurokinin B (Mouse)
Rank order of potency: substance P > neurokinin A > neurokinin B (Pig)
Rank order of potency: substance P > neurokinin A > neurokinin B (Rat)

Target: NK1 receptor
Family: Tachykinin receptors
Genes: human TACR1; mouse Tacr1; rat Tacr1